GxTx-1E
Type: peptide

Targets:
1. Kv2.1 [KCNB1] (gating inhibitor; pIC50 2.0; human; PMID 16567526)
2. Kv2.2 [KCNB2] (gating inhibitor; pKd 8.6; human; PMID 16567526)